cyclo(L-leucyl-L-leucyl),reduced-ferredoxin:oxygen oxidoreductase (N-hydroxylating,aromatizing)
KEGG reaction R10322

[Equation]
Cyclo(L-leucyl-L-leucyl) + 6 Reduced ferredoxin + 3 Oxygen <=> Pulcherriminic acid + 6 Oxidized ferredoxin + 4 H2O

[Compounds]
* H2O (C00001, H2O)
* Oxygen (C00007, O2)
* Reduced ferredoxin (C00138)
* Oxidized ferredoxin (C00139)
* Cyclo(L-leucyl-L-leucyl) (C20514, C12H22N2O2)
* Pulcherriminic acid (C20515, C12H20N2O4)

[Substrate-product pairs]
* Cyclo(L-leucyl-L-leucyl) / Pulcherriminic acid (RC03114)

[Enzymes]
* pulcherriminic acid synthase (EC 1.14.15.13)

[Cross-references]
* RHEA: 35558
